Hypothetical pathway for the biosynthesis of the isoprenoid precursors IPP and DMAPP in Synechocystis sp
Isoprenoid Biosynthesis in Synechocystis sp. Strain PCC6803 Is Stimulated by Compounds of the Pentose Phosphate Cycle but Not by Pyruvate or Deoxyxylulose-5-Phosphate. Yuri V. Ershov, et al. J Bacteriol. 2002 Sep;184(18):5045-5051. PMC135332, FIG. 6

Hypothetical pathway for the biosynthesis of the isoprenoid precursors IPP and DMAPP in Synechocystis sp. strain PCC6803 under photosynthetic conditions. The carbon atoms originate from photosynthetically produced phosphorylated sugars (e.g., GA3P, DHAP, GL6P, FR6P, 6PG, ER4P, and RU5P). These are shown in the study to stimulate isoprenoid synthesis in a cell-free system and could enter primarily via RU5P and/or XY5P, and after a reductoisomerase reaction, they could be converted to diphosphocytidyl hydroxymethyl d-erythritol (CDP-HME), followed by phosphorylation and cyclization to give 2,4 hydroxymethyl cyclodiphosphate (HME-2,4 cPP). LytB is considered to be near the branch point leading to formation of IPP and DMAPP (). Interconversion between IPP and DMAPP appears to be lacking under these conditions.
